MNXR116643: putrescine,NADPH:oxygen oxidoreductase (N-hydroxylating)

Reaction: putrescine + O2 + NADPH = N-hydroxyputrescine + NADP(+) + H2O
Mass and charge balanced.
Compounds:
- putrescine (MNXM118; chebi:326268), C4H14N2, charge 2, SMILES [NH3+]CCCC[NH3+]
- O2 (MNXM735438; chebi:15379), O2, charge 0, SMILES O=O
- NADPH (MNXM738702; chebi:57783), C21H26N7O17P3, charge -4, SMILES NC(=O)C1=CN([C@@H]2O[C@H](COP(=O)([O-])OP(=O)([O-])OC[C@H]3O[C@@H](N4C=NC5=C4N=CN=C5N)[C@H](OP(=O)([O-])[O-])[C@@H]3O)[C@@H](O)[C@H]2O)C=CC1
- N-hydroxyputrescine (MNXM12398; chebi:180909), C4H13N2O, charge 1, SMILES [NH3+]CCCCNO
- NADP(+) (MNXM5; chebi:58349), C21H25N7O17P3, charge -3, SMILES NC(=O)C1=CC=C[N+]([C@@H]2O[C@H](COP(=O)([O-])OP(=O)([O-])OC[C@H]3O[C@@H](N4C=NC5=C4N=CN=C5N)[C@H](OP(=O)([O-])[O-])[C@@H]3O)[C@@H](O)[C@H]2O)=C1
- H2O (WATER; mnx:WATER), H2O, charge 0, SMILES [H]O[H]
EC numbers: 1.14.13.252 (putrescine N-hydroxylase); 1.14.13.M63

The same reaction in each source database:
- KEGG R13286 (putrescine,NADPH:oxygen oxidoreductase (N-hydroxylating)): Putrescine + NADPH + H+ + Oxygen <=> N-Hydroxyputrescine + NADP+ + H2O
- MetaCyc RXN-11006: putrescine + dioxygen + NADPH => N-hydroxyputrescine + H2O + NADP+
- Rhea 78815: putrescine + NADPH + O2 = N-hydroxyputrescine + NADP(+) + H2O
- ModelSEED rxn43405: NADPH + O2 + Putrescine = H2O + NADP + N-hydroxyputrescine
